Corticotropin Activation of Cortisol Production (SMP0000310, PW000442)

Organism: Homo sapiens
Category: Protein Pathway / Protein/Peptide Hormone-Mediated; Stress-Activated Signaling; Neurological Signaling; Kinase Signaling; Cellular Response

Description
Corticotropin, also known as ACTH or adrenocorticotropic hormone, is a peptide tropic hormone synthesized by the anterior pituitary gland in response to the release of corticotropin-releasing hormone (CRH) from the hypothalamus. It is produced from the cleavage of pre-pro-opiomelanocortin by various endopeptidases, along with other physiologically active peptide fragments such as β-lipotropin, γ-lipotropin, melanocyte-stimulating hormone (MSH), and β-endorphin. As an essential component of the hypothalamic-pituitary-adrenal axis, corticotropin is primarily responsible for increasing the adrenal cortex production of cortisol in response to stress. The ACTH receptor activates G(s) proteins which lead to the activation of adenylyl cyclase which produces the secondary messenger cAMP. cAMP activates pKA (protein kinase A) which phosphorylates downstream effectors that lead to androgen and cortisol production.

Proteins
Gβ (GNB1, P62873); cAMP-dependent protein kinase catalytic subunit beta (PRKACB, P22694); Guanine nucleotide-binding protein G(T) subunit gamma-T1 (GNGT1, P63211); Guanine nucleotide-binding protein G(s) subunit alpha isoforms short (GNAS, P63092); Adrenocorticotropic hormone receptor (MC2R, Q01718); Corticotropin (POMC, P01189)

Metabolites
Adenosine triphosphate; Cortisol; Guanosine diphosphate; Guanosine triphosphate; Pyrophosphate; cAMP

Steps
1. Transport: Corticotropin (POMC) [Extracellular Space] => Corticotropin (POMC) [Cytosol]; transporter: Adrenocorticotropic hormone receptor (MC2R)
2. Adenosine triphosphate => Pyrophosphate + cAMP; in Cytosol
3. cAMP => cAMP-dependent protein kinase catalytic subunit beta (PRKACB) + cAMP; catalyst: cAMP-dependent protein kinase catalytic subunit beta (PRKACB); EC 2.7.11.11; in Cytosol
4. Adrenocorticotropic hormone receptor (MC2R) + Guanosine triphosphate => Guanine nucleotide-binding protein gamma-beta (GNB1, GNGT1) + Guanosine diphosphate + Guanine nucleotide-binding protein G(s) subunit alpha isoforms short (GNAS) + Adrenocorticotropic hormone receptor (MC2R); catalyst: Guanine nucleotide-binding protein alpha-beta-gamma (GNAS, GNB1, GNGT1); in Cytosol

Linked pathways
Steroidogenesis (SMP0000130) via Cortisol, cAMP-dependent protein kinase catalytic subunit beta

References
PMID 9175632, PMID 3093273, PMID 3131741, PMID 3127824, PMID 10819326, PMID 10931946, PMID 11714923, PMID 27108799, PMID 3095147, PMID 16710414